MNXR123744: straight chain (R)-2-hydroxy fatty acyl-CoA ligase

Reaction: diphosphate (MNXM11) + AMP (MNXM728294) + a (R)-2-hydroxy even numbered straight chain 2,3,4-saturated fatty acyl CoA (MNXM97422) = a (2R)-2-hydroxy even numbered straight chain 2,3,4-saturated fatty acid (MNXM14445) + ATP (MNXM3) + CoA (MNXM727276)
Not balanced or not checked.
EC numbers: 6.2.1

The same reaction in each source database:
- MetaCyc RXN66-474 (straight chain (R)-2-hydroxy fatty acyl-CoA ligase): a (2R)-2-hydroxy even numbered straight chain 2,3,4-saturated fatty acid + ATP + coenzyme A => a (R)-2-hydroxy even numbered straight chain 2,3,4-saturated fatty acyl CoA + AMP + diphosphate
- ModelSEED rxn42869 (straight chain (R)-2-hydroxy fatty acyl-CoA ligase): ATP + CoA + 2R-HYDROXY-FATTY-ACIDS = PPi + AMP + H+ + R2-2OH-Straight-Chain-234-Sat-FA-CoA
